RHEA:11100: propioin synthase

Enzyme classification: EC 4.1.2.35, propioin synthase
Equation: 4-hydroxyhexan-3-one = 2 propanal
Left side:
- 4-hydroxyhexan-3-one: CHEBI:18351; formula C6H12O2, charge 0; SMILES CCC(=O)C(O)CC
Right side:
- 2 x propanal: CHEBI:17153; formula C3H6O, charge 0; SMILES CCC=O
Reaction SMILES (left to right): CCC(=O)C(O)CC>>[H]C(=O)CC.[H]C(=O)CC
Status: approved, chemically balanced.
Gene Ontology function: GO:0050217 propioin synthase activity
Cross-references: MetaCyc PROPIOIN-SYNTHASE-RXN; KEGG R00038
Comment: Published in: Morimoto, S., Azuma, K., Oshima, T. and Sakamoto, M. Purification and properties of a new enzyme, propioin synthase in bakers' yeast which forms propioin from propionaldehyde. J. Ferment. Technol. 66 (1988) 7–12.
